Retnla (MGI:MGI:1888504)
GO-CAM causal activity model. Organism: Mus musculus.

Other statements:
- Retnla (located in extracellular region) [direct assay: PMID 11209052]